A KEGG ortholog group

## Functional classification
  KEGG Orthology (KO) > Not Included in Pathway or Brite > Unclassified: metabolism > Cofactor metabolism

Name of this ortholog: aminobenzoyl-glutamate transport protein
KEGG ortholog K12942
Symbol: abgT

## Genes in model organisms
  Escherichia coli K-12 MG1655: abgT

## Cross-references
  COG: COG2978

## References
  Hussein MJ et al. Characterization of mutations that allow p-aminobenzoyl-glutamate utilization by Escherichia coli. J Bacteriol 180:6260-8 (1998) PMID:9829935
